The Lipid-linked Sugar Translocase (LST) Family (TC 2.A.129)

Transporter Classification Database family. Class 2: Electrochemical Potential-driven Transporters; subclass 2.A: Porters (uniporters, symporters, antiporters). Superfamily: Transporter-Opsin-G protein-coupled receptor (TOG) Superfamily.

The Lipid-linked Sugar Translocase (LST) Family

Shigella flexneri bacteriophage SfX, SfV and SfII each has a 3-gene operon encoding a glucosyltransferase (GtrX), which is involved in O antigen modification (serotype Y to serotype X). This operon is responsible for full O antigen conversion. Besides the gtrX gene, the other two genes in the gtr locus of SfX are also involved in the O antigen modification process. The first gene in the cluster (gtrA) encodes a small hydrophobic protein involved in the translocation of lipid-linked glucose across the cytoplasmic membrane. The second gene in the cluster (gtrB) encodes an enzyme catalysing the transfer of the glucose residue from UDP-glucose to a lipid carrier. The third gene (gtrX) encodes a bacteriophage-specific glucosyltransferase which is largely responsible for the final step, i.e. attaching the glucosyl molecules onto the correct sugar residue of the O antigen repeat unit. A three-step model for the glucosylation of bacterial O antigen has been proposed (Guan et al. 1999). Salmonella phage P22 also has genes involved in serotype conversion, and they are homologous to the Shigella phage operons cited above (Vander Byl and Kropinski 2000). E. coli also has these genes, proabably because they were incorporated into the bacterial chromosome (Adams et al. 2001). The Shigella SfV and SfX phage GtrX proteins have 4 TMSs (Korres et al. 2005). The 12-2 antigen is a S. enterica subspecies I-specific LPS modification enhances long-term intestinal colonization (Bogomolnaya et al. 2008).

The Mycobacterium tuberculosis homologue GtrA (Rv3789) (TC# 2.A.129.1.2) may be an anchor protein recruiting AftA, the first arabinosyl transferase involved in arabinogalactan biosynthesis, rather than a lipid flippase (Kolly et al. 2015).